EC 1.2.1.104: pyruvate dehydrogenase system (BRENDA) (part 4 of 5)

Feng, J.; He, H.; Zhou, Y.; Guo, X.; Liu, H.; Cai, M.; Wang, F.; Feng, L.; He, H. Design, synthesis and biological evaluation of novel inhibitors against cyanobacterial pyruvate dehydrogenase multienzyme complex E1 (2019), Bioorg. Med. Chem., 27, 2413-2420 .
Organisms: Synechocystis sp. PCC 6803
Protein: pdhA (P74490), pdhB (P73405) (P74490 i.e. E1 component subunit alpha, P73405 i.e. E1 component subunit beta, cf. EC 1.2.4.1)
Inhibitors (-): [1-[(4-amino-2-methylpyrimidin-5-yl)methyl]-5-iodo-4,5-dihydro-1H-1,2,3-triazol-4-yl]methyl 3-chlorobenzoate; [1-[(4-amino-2-methylpyrimidin-5-yl)methyl]-5-iodo-4,5-dihydro-1H-1,2,3-triazol-4-yl]methyl 4-chlorobenzoate (compound shows inhibitory selectivity between Synechocystis sp. pyruvate dehydrogenase complex E1 (inhibitory rate 98.90%) and porcine pyruvate dehydrogenase complex E1 (inhibitory rate 9.54%)); [1-[(4-amino-2-methylpyrimidin-5-yl)methyl]-5-iodo-4,5-dihydro-1H-1,2,3-triazol-4-yl]methyl 4-fluorobenzoate; [1-[(4-amino-2-methylpyrimidin-5-yl)methyl]-5-iodo-4,5-dihydro-1H-1,2,3-triazol-4-yl]methyl 4-nitrobenzoate
IC50: 0.00148 mM for [1-[(4-amino-2-methylpyrimidin-5-yl)methyl]-5-iodo-4,5-dihydro-1H-1,2,3-triazol-4-yl]methyl 4-chlorobenzoate (isolated E1 component, pH 7.2, 37°C); 0.00161 mM for [1-[(4-amino-2-methylpyrimidin-5-yl)methyl]-5-iodo-4,5-dihydro-1H-1,2,3-triazol-4-yl]methyl 4-fluorobenzoate (isolated E1 component, pH 7.2, 37°C); 0.00169 mM for [1-[(4-amino-2-methylpyrimidin-5-yl)methyl]-5-iodo-4,5-dihydro-1H-1,2,3-triazol-4-yl]methyl 4-nitrobenzoate (isolated E1 component, pH 7.2, 37°C); 0.00179 mM for [1-[(4-amino-2-methylpyrimidin-5-yl)methyl]-5-iodo-4,5-dihydro-1H-1,2,3-triazol-4-yl]methyl 3-chlorobenzoate (isolated E1 component, pH 7.2, 37°C)

Hiromasa, Y.; Aso, Y.; Yamashita, S. Purification of pyruvate dehydrogenase complex from an extreme thermophile, Bacillus caldolyticus, and its thermal stability (1993), Biosci. Biotechnol. Biochem., 57, 1062-1066 .
Organisms: [Bacillus] caldolyticus
Substrates and products: pyruvate + CoA + NAD+ -> acetyl-CoA + CO2 + NADH
Specific activity: 5.4 µmol/min/mg (pH 7.0, 30°C)
Subunits: multimer (x * 39800, x * 41700, 53700, and 57500, i.e. pyruvate decarboxylase subunits (E1), lipoate acetyltransferase (E2), and lipoamide dehydrogenase (E3), respectively, SDS-PAGE)
pH stability: 4.5-11.3 (E3 component); 5.7-10.2 (E1 component)
Thermal stability: 65 °C (30 min, 50% loss of component E1 activity); 85 °C (30 min, 50% loss of component E3 activity)

Liu, Y.J.; Fan, X.Y.; Zhang, D.D.; Xia, Y.Z.; Hu, Y.J.; Jiang, F.L.; Zhou, F.L.; Liu, Y. Dual inhibition of pyruvate dehydrogenase complex and respiratory chain complex induces apoptosis by a mitochondria-targeted fluorescent organic arsenical in vitro and in vivo (2020), ChemMedChem, 15, 552-558 .
Organisms: Homo sapiens
Protein: PDHA1 (P08559), PDHB (P11177), PDHX (O00330), DLAT (P10515), DLD (P09622) (P08559 i.e. subunit PdhA1, cf. EC 1.2.4.1, P11177 i.e. subunit PdhB1, cf. EC 1.2.4.1, O00330 i.e. subunit PdhX, P10515 i.e. subunit DlaT, cf. EC 2.3.1.12, P09622 i.e. subunit Dld, cf. EC 1.8.1.4, respectively)
Inhibitors (-): 1-[3-[4-(1,3,2-dithiarsinan-2-yl)anilino]-3-oxopropyl]-4-[(E)-2-(1H-indol-3-yl)ethenyl]pyridin-1-ium (i.e. PDT-PAO-16, organic arsenal inhibitor, mainly accumulates in mitochondria within hours and suppresses the activity of the pyruvate dehydrogenase complex resulting in the inhibition of ATP synthesis and thermogenesis disorder. The suppression of respiratory chain complex I and IV accelerates the mitochondrial dysfunction leading to caspase family-dependent apoptosis. In vivo, the acute promyelocytic leukemia is greatly alleviated in the PDT-PAO-F16 treated group in an acute promyelocytic leukemia mice model)
Source tissue: NB-4 cell
Application: medicine (the acute promyelocytic leukemia is greatly alleviated in the PDT-PAO-F16 treated group in an acute promyelocytic leukemia mice model)

Wijenayake, S.; Luu, B.E.; Zhang, J.; Tessier, S.N.; Quintero-Galvis, J.F.; Gaitan-Espitia, J.D.; Nespolo, R.F.; Storey, K.B. Strategies of biochemical adaptation for hibernation in a South American marsupial, Dromiciops gliroides 4. Regulation of pyruvate dehydrogenase complex and metabolic fuel selection (2018), Comp. Biochem. Physiol. B, 224, 32-37 .
Organisms: Dromiciops gliroides
Function: physiological function (within the complex, the E1 enzyme pyruvate dehydrogenase (PDH) is the main regulatory site and is subject to inhibitory phosphorylation. Total PDH content does not change significantly during hibernation in any tissue but phospho-PDH content increases in all. Heart PDH shows increased phosphorylation at the three sites S232, S293, S300 by 8.1-, 10.6- and 2.1fold, respectively. Liver also shows elevated phospho-S300 (2.5fold) and phospho-S293 (4.7fold) content. Phosphorylation of S232 and S293 increases significantly in brain and lung but only S232 phosphorylation increases in kidney and skeletal muscle)
Source tissue: heart; kidney; liver; skeletal muscle
Post-translational modification: phosphoprotein (component E1 is subject to regulation by phosphorylation at residues S232, S293, S300)

Wang, X.; Wang, A.; Zhu, L.; Hua, D.; Qin, J. Altering the sensitivity of Escherichia coli pyruvate dehydrogenase complex to NADH inhibition by structure-guided design (2018), Enzyme Microb. Technol., 119, 52-57 .
Organisms: Escherichia coli
Protein: lpdA (P0A9P0) (E3 component LpdA, cf. EC 1.8.1.4)
Inhibitors (-): NADH
Variants: I350V/A351V/A358V (PDH activity with the triple mutant at an [NADH]/[NAD+] ratio of 0.15 is higher than that of the wild-type without NADH addition. Within the PDH complex, the mutant is also less sensitive to inhibition by NADH)
Cloning: expression in Escherichia coli
Names used: LpdA

Hengeveld, A.F.; Westphal, A.H.; de Kok, A. Expression and characterisation of the homodimeric E1 component of the Azotobacter vinelandii pyruvate dehydrogenase complex (1997), Eur. J. Biochem., 250, 260-268 .
Organisms: Azotobacter vinelandii
Protein: pdhE (V9H1F5) (subunit E1p, cf. EC 1.2.4.1)
Substrates and products: non-complex-bound E1p shows the same cooperativity as found for complex-bound E1p. A Hill coefficient of 1.2-1.6 is calculated for non-complex bound E1p; pyruvate + CoA + ferricyanide -> acetyl-CoA + CO2 + ferrocyanide
Inhibitors (-): acetyl-CoA (product inhibition, apart from interaction with the active site on subunit E2p, acetyl CoA interacts directly with the E1p component); CoA (allosteric inhibition)
pH stability: 9.5 (15 min, 60% residual activity)
Stability: enzyme is stable in high ionic strength buffers; enzyme is unstable in low ionic strength buffers and in the presence of organic solvents
Storage: 4°C, recombinant enzyme in saturated ammonium sulfate, pH 7.0, stable for 6 months
Organic solvents: Ethanol (1-2%, rapid inactivation)
Cloning: expression in Escherichia coli
Names used: PdhE

Visser, J.; Kester, H.; Huigen, A. Purification and some properties of the pyruvate dehydrogenase complex of Bacillus subtilis (1980), FEMS Microbiol. Lett., 9, 227-232 .
Organisms: Bacillus subtilis, Bacillus subtilis 168
Substrates and products: pyruvate + CoA + NAD+ -> acetyl-CoA + CO2 + NADH [Bacillus subtilis, Bacillus subtilis 168]
Inhibitors (-): NADH [Bacillus subtilis]
Ki: 0.12 mM for NADH (pH 7.0, 25°C) [Bacillus subtilis]
KM: 0.01 mM for NAD+ (pH 7.0, 25°C) [Bacillus subtilis]; 0.017 mM for CoA (S0.5 value, pH 7.0, 25°C) [Bacillus subtilis]; 0.02 mM for NAD+ (pH 7.5, 25°C) [Bacillus subtilis]; 0.1 mM for pyruvate (pH 7.5, 25°C) [Bacillus subtilis]; 0.2 mM for pyruvate (pH 7.0, 25°C) [Bacillus subtilis]
Specific activity: 5.9 µmol/min/mg (pH 7.2, 25°C) [Bacillus subtilis]
Subunits: oligomer (x * 58000-59000, i.e. transacetylase, x * 53 000, i.e. lipoamide dehydrogenase, x * 40000-41000, x * 37000, SDS-PAGE) [Bacillus subtilis]
pH optimum: 7.6 [Bacillus subtilis]

Snoep, J.L.; Teixeira de Mattos, M.J.; Starrenburg, M.J.; Hugenholtz, J. Isolation, characterization, and physiological role of the pyruvate dehydrogenase complex and alpha-acetolactate synthase of Lactococcus lactis subsp. lactis bv. diacetylactis (1992), J. Bacteriol., 174, 4838-4841 .
Organisms: Lactococcus lactis subsp. lactis
Substrates and products: hydroxyethyl thiamine diphosphate + CoA + NAD+ -> ? + NADH; pyruvate + CoA + NAD+ -> acetyl-CoA + CO2 + NADH
Cofactors: CoA; NAD+
Inhibitors (-): NADH
KM: 0.0082 mM for hydroxyethyl thiamine diphosphate (pH not specified in the publication, temperature not specified in the publication); 1 mM for pyruvate (the complex displays cooperativity, Hill coefficient is 0.7, pH not specified in the publication, temperature not specified in the publication)
Specific activity: 6.6 µmol/min/mg (the specific activities of E2 and E3 subunits in the complex are 30 and 0.36 U/mg, respectively, pH not specified in the publication, temperature not specified in the publication)
Function: physiological function (addition of excess pure E3 from Enterococcus faecalis may substitute for loss of Lactococcus lactis E3 during purification)
Subunits: the complex consists of four subunits, i.e. E1alpha (44 kDa), E1beta (35 kDa), E2 (73 kDa), and E3 (60 kDa), SDS-PAGE

Behal, R.H.; DeBuysere, M.S.; Demeler, B.; Hansen, J.C.; Olson, M.S. Pyruvate dehydrogenase multienzyme complex. Characterization of assembly intermediates by sedimentation velocity analysis (1994), J. Biol. Chem., 269, 31372-31377 .
Organisms: Bos taurus
Inhibitors (-): Guanidinium chloride (treatment of the E2-X subcomplex with 4 M guanidinium chloride causes a complete loss of enzymatic activity and the dissociation of the subcomplex into monomeric 1.5-3 S species. Removal of the chaotrope by dialysis for 18 h results in complete restoration of E2 enzymatic activity and reassembly of a 32 S subcomplex. The reassembled E2-X subcomplex demonstrates the presence of an 8 S assembly intermediate. The 8 S species associates non-cooperatively to yield additional assembly intermediates exhibiting sedimentation coefficients of 10-32 S)
Source tissue: heart
Renaturation: treatment of the E2-X subcomplex with 4 M guanidinium chloride causes a complete loss of enzymatic activity and the dissociation of the subcomplex into monomeric 1.5-3 S species. Removal of the chaotrope by dialysis for 18 h results in complete restoration of E2 enzymatic activity and reassembly of a 32 S subcomplex

Nemeria, N.; Yan, Y.; Zhang, Z.; Brown, A.M.; Arjunan, P.; Furey, W.; Guest, J.R.; Jordan, F. Inhibition of the Escherichia coli pyruvate dehydrogenase complex E1 subunit and its tyrosine 177 variants by thiamin 2-thiazolone and thiamin 2-thiothiazolone diphosphates. Evidence for reversible tight-binding inhibition (2001), J. Biol. Chem., 276, 45969-45978 .
Organisms: Escherichia coli
Protein: aceE (P0AFG8) (P0AFG8 i.e. pyruvate dehydrogenase E1 component, cf. EC 1.2.4.1)
Substrates and products: pyruvate + CoA + dichlorophenol indophenol -> acetyl-CoA + CO2 + ?; pyruvate + CoA + thiamine diphosphate -> acetyl-CoA + CO2 + ?
Inhibitors (-): thiamin 2-thiazolone diphosphate (tight-binding inhibitor, binds via a two-step mechanism,); thiamin 2-thiothiazolone diphosphate (tight-binding inhibitor, binds via a two-step mechanism to wild-type, but to mutant Y177A via a one-step mechanism)
KM: 0.00158 mM for thiamine diphosphate (wild-type, Hill coefficient 1.38, pH 7.0, 30°C); 0.00665 mM for thiamine diphosphate (mutant Y177A, Hill coefficient 1.0, pH 7.0, 30°C); 0.28 mM for pyruvate (mutant Y177A, pH 7.0, 30°C); 0.515 mM for pyruvate (wild-type, pH 7.0, 30°C); 0.531 mM for pyruvate (mutant Y177F, pH 7.0, 30°C)
kcat: 3.31 s-1 for thiamine diphosphate (mutant Y177A, Hill coefficient 1.0, pH 7.0, 30°C); 28.89 s-1 for thiamine diphosphate (wild-type, Hill coefficient 1.38, pH 7.0, 30°C)
kcat/KM: 12 mM-1 s-1 for pyruvate (mutant Y177A, pH 7.0, 30°C); 56 mM-1 s-1 for pyruvate (wild-type, pH 7.0, 30°C); 498 mM-1 s-1 for thiamine diphosphate (mutant Y177A, Hill coefficient 1.0, pH 7.0, 30°C); 18000 mM-1 s-1 for thiamine diphosphate (wild-type, Hill coefficient 1.38, pH 7.0, 30°C)
Variants: Y177A (11% residual pyruvate dehydrogenase multienzyme complex activity, binding of thiamine diphosphate is unaffected); Y177F (7% residual pyruvate dehydrogenase multienzyme complex activity)
Names used: aceE

Gey, U.; Czupalla, C.; Hoflack, B.; Roedel, G.; Krause-Buchholz, U. Yeast pyruvate dehydrogenase complex is regulated by a concerted activity of two kinases and two phosphatases (2008), J. Biol. Chem., 283, 9759-9767 .
Organisms: Saccharomyces cerevisiae
Protein: PDA1 (P16387) (Pda1, i.e. E1 component subunit alpha, cf. EC 1.2.4.1)
Function: physiological function (mitochondrial proteins, Pkp2 (Ygl059wp) and Ppp2 (Ycr079wp), are engaged in the regulation of the pyruvate dehydrogenase complex by affecting the phosphorylation state of subunit Pda1. Ppp2 is almost exclusively localized in the mitochondrial matrix and associated with the complex. Cells lacking Ppp2 but also cells with a non-functional pyruvate dehydrogenase complex due to deletion of Pda1 possess similar sensitivity toward rapamycin)
Localisation: mitochondrion
Post-translational modification: phosphoprotein (mitochondrial proteins, Pkp2 (Ygl059wp) and Ppp2 (Ycr079wp), are engaged in the regulation of the pyruvate dehydrogenase complex by affecting the phosphorylation state of subunit Pda1)
Names used: Pda1

Klyuyeva, A.; Tuganova, A.; Kedishvili, N.; Popov, K.M. Tissue-specific kinase expression and activity regulate flux through the pyruvate dehydrogenase complex (2019), J. Biol. Chem., 294, 838-851 .
Organisms: Mus musculus
Protein: Pdha1 (P35486), Pdhb (Q9D051) (P35486 i.e. E1 component subunit alpha, Q9D051 i.e. E1 component subunit beta)
Function: physiological function (the activity of PDC is regulated by different isozymes of pyruvate dehydrogenase kinase PDK in different tissues. Isoform PDK1 is the principal isozyme regulating hepatic PDC. PDK2 is largely responsible for inactivation of PDC in tissues of muscle origin and brown adipose tissue (BAT). PDK3 is the principal kinase regulating pyruvate dehydrogenase activity in kidney and brain. In a well-fed state, the tissue levels of PDK4 protein are fairly low. In most tissues tested, PDK4 ablation has little effect on the overall rates of inactivation of PDC in kinase reaction)
Localisation: mitochondrion

Koike, K. Human pyruvate and 2-oxoglutarate dehydrogenase complexes Tissue-specific expression (2001), J. Clin. Biochem. Nutr., 30, 67-77 .
Organisms: Homo sapiens
Source tissue: heart (overall reaction activities of the PDH and OGDH complexes are very high, in order of heart > abdominal skeletal muscle > kidney. Their gene expression is strongest in heart and skeletal muscle); kidney (overall reaction activities of the PDH and OGDH complexes are very high, in order of heart > abdominal skeletal muscle > kidney. Their gene expression is strongest in heart and skeletal muscle); skeletal muscle (overall reaction activities of the PDH and OGDH complexes are very high, in order of heart > abdominal skeletal muscle > kidney. Their gene expression is strongest in heart and skeletal muscle)
Application: analysis (sensitive and rapid assay procedures for human mitochondrial the pyruvate dehydrogenase (PDH) complex, the 2-oxoglutarate dehydrogenase (OGDH) complex and their 5 component enzymes, for use with crude tissue extracts)

Strumilo, S.; Bielska, M.; Kazaniecki, L.; Tylicki, A. Kinetic properties of pyruvate dehydrogenase and 2-oxoglutarate dehydrogenase complexes from a new source - the heart of wild boar Sus scrofa (2015), J. Evol. Biochem. Physiol., 51, 438-440 .
Organisms: Sus scrofa
Substrates and products: pyruvate + CoA + NAD+ -> acetyl-CoA + CO2 + NADH
KM: 0.0043 mM for pyruvate (domestic pig, pH 7.5, temperature not specified in the publication); 0.0153 mM for pyruvate (wild boar, pH 7.5, temperature not specified in the publication); 0.019 mM for CoA (domestic pig, pH 7.5, temperature not specified in the publication); 0.022 mM for NAD+ (wild boar, pH 7.5, temperature not specified in the publication); 0.0336 mM for NAD+ (domestic pig, pH 7.5, temperature not specified in the publication); 0.0761 mM for CoA (wild boar, pH 7.5, temperature not specified in the publication)
Localisation: mitochondrion
Source tissue: heart

Kitano, A.; Endo, F.; Kuroda, Y.; Aso, S.; Kawasaki, T.; Matsuda, I. Biochemical nature of pyruvate dehydrogenase complex in the patient with primary lactic acidaemia (1989), J. Inherit. Metab. Dis., 12, 379-385 .
Organisms: Homo sapiens
Protein: PDHA1 (P08559), Q86SW4 (P08559 i.e. E1 component subunit alpha, Q86SW4 i.e. dihydrolipoamide acetyltransferase component)
Substrates and products: pyruvate + CoA + NAD+ -> acetyl-CoA + CO2 + NADH
KM: 0.02 mM for pyruvate (patient with primary lactic acidaemia, pH 8.0, temperature not specified in the publication); 0.058 mM for pyruvate (healthy control, pH 8.0, temperature not specified in the publication)
Source tissue: muscle
Application: medicine (in a patient with primary lactic acidaemia, about 30% residual pyruvate dehydrogenase activity is observed, while the Km value is similiar to control. The enzyme deficiency is likely to be quantitative rather than qualitative. The patient developed severe metabolic acidosis at 8 months, accompanied by elevation of serum lactate and pyruvate. The lactate and pyruvate concentrations are also increased in cerevbrospinal fluid)
Names used: dihydrolipoamide acetyltransferase; DLST; PdhA1

Jones, D.D.; Horne, H.J.; Reche, P.A.; Perham, R.N. Structural determinants of post-translational modification and catalytic specificity for the lipoyl domains of the pyruvate dehydrogenase multienzyme complex of Escherichia coli (2000), J. Mol. Biol., 295, 289-306 .
Organisms: Escherichia coli
Protein: aceF (P06959) (P06959 i.e. dihydrolipoyllysine-residue acetyltransferase component, cf. EC. 2.3.1.12)
Variants: mutation of a prominent surface loop that links the first and second beta-strands in all lipoyl domains, of E2 dihydrolipoyl acetyltransferase. Deletion of the loop (four residues) renders the domain incapable of reductive acetylation by pyruvate dehydrogenase complex subunit E1p in the presence of pyruvate. Additional exchange of the two residues on the C-terminal side of the loop (V14A, E15T) has no effect. Exchanging the residue on the N-terminal side of the lipoyl-lysine beta-turn in the E2p and E2o domains (G39T), both singly and in conjunction with the loop exchange, has no effect on the ability of the E2p domain to be reductively acetylated but does confer a slight increase in susceptibility to reductive succinylation. All mutant E2p domains, apart from that with the loop deletion, are readily lipoylated in vitro by lipoate protein ligase A
Names used: AceF

Jones, D.D.; Stott, K.M.; Reche, P.A.; Perham, R.N. Recognition of the lipoyl domain is the ultimate determinant of substrate channelling in the pyruvate dehydrogenase multienzyme complex (2001), J. Mol. Biol., 305, 49-60 .
Organisms: Escherichia coli
Protein: aceF (P06959) (P06959 i.e. dihydrolipoyllysine-residue acetyltransferase component, cf. EC. 2.3.1.12)
Function: physiological function (residues in the lipoyl-lysine beta-turn region of the unlipoylated subunit E2p lipoyl domain undergo significant changes in both chemical shift and transverse relaxation time in the presence of subunit E1p but not E1o. Residue Gly11, in a prominent surface loop between beta-strands 1 and 2 in the E2p lipoyl domain, also undergoes a significant change in chemical shift. Addition of pyruvate to the mixture of unlipoylated E2p lipoyl domain and E1p causes larger changes in chemical shift and the appearance of multiple cross-peaks for certain residues. Residues in both beta-strands 4 and 5, together with those in the prominent surface loop and the following beta-strand 2, interact with E1p. The values of transverse relaxation time across the polypeptide chain backbone are lower than in the presence of E1p alone. The lipoylated domain E2p exhibits significant changes in chemical shift and decreases in the overall transverse relaxation times in the presence of E1p, the residues principally affected being restricted to the half of the domain that contains the lipoyl-lysine (Lys41) residue)

Jordan, F.; Arjunan, P.; Kale, S.; Nemeria, N.S.; Furey, W. Multiple roles of mobile active center loops in the E1 component of the Escherichia coli pyruvate dehydrogenase complex - linkage of protein dynamics to catalysis (2009), J. Mol. Catal. B, 61, 14-22 .
Organisms: Escherichia coli
Protein: aceE (P0AFG8) (P0AFG8 i.e. pyruvate dehydrogenase E1 component, cf. EC 1.2.4.1)
Function: physiological function the inner loop of the E1 component, i.e. residues 401-413, sequesters the active center from carboligase side reactions, assists the interaction between the E1 and the E2 components, thereby affecting the overall reaction rate of the entire multienzyme complex, and controls substrate access to the active center. Formation of the pre-decarboxylation intermediate is specifically affected by loop movement
Variants: E401A mutant displays a modest threefold increase in Km pyruvate, and a significant reduction in kcat/Km pyruvate; H407A mutation in E1, only modestly affects catalysis through the pyruvate decarboxylation step in isolated E1 (14% activity relative to parental E1), but inhibits the overall complex reaction by three orders of magnitude (0.15% activity compared to parental E1); K403A mutant displays a modest threefold increase in Km pyruvate, and a significant reduction in kcat/Km pyruvate; construction of a cysteine-less variant of the E1 component, onto which cysteines are substituted at selected loop positions. In the absence of ligand, the loop exists in two conformations, and the rate constant for loop movement is of the same order of magnitude as the turnover number for the enzyme under the same conditions; N404A mutation leads to the greatest reduction in overall activity among the alanine-substituted variants and also greatly affects the Kd methyl acetylphosphonate

Kinugawa, H.; Kondo, N.; Komine-Abe, A.; Tomita, T.; Nishiyama, M.; Kosono, S. In vitro reconstitution and characterization of pyruvate dehydrogenase and 2-oxoglutarate dehydrogenase hybrid complex from Corynebacterium glutamicum (2020), MicrobiologyOpen, 9, e1113 .
Organisms: Corynebacterium glutamicum, Corynebacterium glutamicum ATCC 13869, Corynebacterium glutamicum DSM 20300
Protein: aceE (Q8NNF6), aceF (Q8NNJ2), lpd (Q8NTE1) (aceE (Q8NNF6), aceF (Q8NNJ2), lpd (Q8NTE1): Q8NNF6 i.e. component E1, cf. EC 1.2.42, Q8NNJ2 i.e. component E2, cf. EC 2.3.1.61, Q8NTE1 i.e. component E3, cf. EC 1.8.1.4) [Corynebacterium glutamicum]; aceE (Q8NNF6), aceF (Q8NNJ2), lpd (Q8NTE1) (Q8NNF6 i.e. component E1, cf. EC 1.2.42, Q8NNJ2 i.e. component E2, cf. EC 2.3.1.61, Q8NTE1 i.e. component E3, cf. EC 1.8.1.4) [Corynebacterium glutamicum DSM 20300]
Function: physiological function (a hybrid complex consisting of E1p (thiamine diphosphate-dependent pyruvate dehydrogenase, AceE), E2 (dihydrolipoamide acetyltransferase, AceF), E3 (dihydrolipoamide dehydrogenase, Lpd), and E1o (thiamine diphosphate-dependent 2-oxoglutarate dehydrogenase, OdhA) contains six copies of E2 in its core. E2 forms a stable complex with E3 (E2-E3 subcomplex) in vitro, hypothetically comprised of two E2 trimers and four E3 dimers. E1o exists mainly as a hexamer in solution and is ready to form an active ODH complex when mixed with the E2-E3 subcomplex. In vitro, there is E1p- and E1o-dependent inhibition of ODH and PDH, respectively, actively supporting the formation of the hybrid complex, in which both E1p and E1o associate with a single E2-E3) [Corynebacterium glutamicum]; physiological function (in Corynebacterium glutamicum, the PDH-ODH hybrid complex consists of six copies of subunit E2 in its core. E2 forms a stable complex with E3 (E2-E3 subcomplex) in vitro, hypothetically comprised of two E2 trimers and four E3 dimers. E1o exists mainly as a hexamer in solution and is ready to form an active ODH complex when mixed with the E2-E3 subcomplex. Inhibition of ODH and PDH is E1p- and E1o-dependent, respectively, actively supporting the formation Iof the hybrid complex, in which both E1p and E1o associate with a single E2-E3) [Corynebacterium glutamicum]

Igamberdiev, A.; Lernmark, U.; Gardestroem, P. Activity of the mitochondrial pyruvate dehydrogenase complex in plants is stimulated in the presence of malate (2014), Mitochondrion, 19, 184-190 .
Organisms: Hordeum vulgare, Pisum sativum
Protein: P52904, P52902, LPD (P31023) (P52904 i.e. E1 component subunit beta, cf. EC 1.2.4.1, P52902 i.e. E1 component subunit alpha, cf. EC 1.2.4.1, P31023 i.e. dihydrolipoyl dehydrogenase, cf. EC 1.8.1.4) [Pisum sativum]
Substrates and products: pyruvate + CoA + NAD+ -> acetyl-CoA + CO2 + NADH [Hordeum vulgare]
Activators (+): malate (malate is stimulatory for the mitochondrial pyruvate dehydrogenase complex, but not for barley chloroplast pyruvate dehydrogenase complex. The stimulation is saturated below 1 mM malate and is related to the partially activated complex, which activity increases in the presence of malate by about twofold. Malate also reverses the reduction of pyruvate dehydrogenase complex activity in the presence of glycine) [Hordeum vulgare, Pisum sativum]
KM: 0.0132 mM for CoA (absence of malate, pH 7.6, temperature not specified in the publication) [Hordeum vulgare]; 0.076 mM for NAD+ (absence of malate, pH 7.6, temperature not specified in the publication) [Hordeum vulgare]; 0.123 mM for pyruvate (absence of malate, pH 7.6, temperature not specified in the publication) [Hordeum vulgare]; 0.128 mM for pyruvate (presence of 1 mM malate, pH 7.6, temperature not specified in the publication) [Hordeum vulgare]; 0.136 mM for NAD+ (presence of 1 mM malate, pH 7.6, temperature not specified in the publication) [Hordeum vulgare]; 0.61 mM for CoA (presence of 1 mM malate, pH 7.6, temperature not specified in the publication) [Hordeum vulgare]
Localisation: mitochondrion [Hordeum vulgare, Pisum sativum]
Source tissue: leaf [Hordeum vulgare, Pisum sativum]

Thissen, J.; Desai, S.; McCartney, P.; Komuniecki, R. Improved purification of the pyruvate dehydrogenase complex from Ascaris suum body wall muscle and characterization of PDHa kinase activity (1986), Mol. Biochem. Parasitol., 21, 129-138 .
Organisms: Ascaris suum
Substrates and products: pyruvate + CoA + NAD+ -> acetyl-CoA + CO2 + NADH
Cofactors: CoA; NAD+; NADH
Inhibitors (-): NADH
Source tissue: muscle body wall muscle
Subunits: multimer x * 68000, lipoate acetyltransferase, x * 54800, lipoamide dehydrogenase, x *41900, alpha-pyruvate dehydrogenase, x * 45000, beta-pyruvate dehydrogenase subunit, plus x * 45000, component X, SDS-PAGE
Purification: purification scheme for the pyruvate dehydrogenase complex directly from body wall muscle which yields a fully activated pyruvate dehydrogenase complex with substantial PDHa kinase activity
KM (mM): 0.0005 CoA pH 7.4, 30°C; 0.002 pyruvate value is 0.002 to 0.004, pH 7.4, 30°C; 0.01 NAD+ pH 7.4, 30°C
Specific activity (µmol/min/mg): 5.8 pH 7.4, 30°C
Ki (mM): 0.025 NADH pH 7.4, 30°C

Feng, L.; He, J.; He, H.; Zhao, L.; Deng, L.; Zhang, L.; Zhang, L.; Ren, Y.; Wan, J.; He, H. The design, synthesis and biological evaluation of novel thiamin diphosphate analog inhibitors against the pyruvate dehydrogenase multienzyme complex E1 from Escherichia coli (2014), Org. Biomol. Chem., 12, 8911-8918 .
Organisms: Escherichia coli
Protein: aceE (P0AFG8) (E1 component, cf. EC 1.2.4.1)
Inhibitors (-): 1-(4-bromophenyl)ethanone O-((1-((4-amino-2-methylpyrimidin-5-yl)methyl)-1H-1,2,3-triazol-4-yl)methyl)oxime (thiamine diphosphate analog, at 0.1 mM 33% inhibition against Gibberlla zeae); 1-(4-chlorophenyl)ethanone O-((1-((4-amino-2-methylpyrimidin-5-yl)methyl)-1H-1,2,3-triazol-4-yl)methyl)oxime (thiamine diphosphate analog, at 0.1 mM 35% inhibition against Gibberlla zeae); 1-(4-nitrophenyl)ethanone O-((1-((4-amino-2-methylpyrimidin-5-yl)methyl)-1H-1,2,3-triazol-4-yl)methyl)oxime (thiamine diphosphate analog, at 0.1 mM 50% inhibition against Gibberlla zeae)
IC50: 0.0061 mM for 1-(4-bromophenyl)ethanone O-((1-((4-amino-2-methylpyrimidin-5-yl)methyl)-1H-1,2,3-triazol-4-yl)methyl)oxime (pH 6.4, 37°C); 0.0067 mM for 1-(4-nitrophenyl)ethanone O-((1-((4-amino-2-methylpyrimidin-5-yl)methyl)-1H-1,2,3-triazol-4-yl)methyl)oxime (pH 6.4, 37°C); 0.0069 mM for 1-(4-bromophenyl)ethanone O-((1-((4-amino-2-methylpyrimidin-5-yl)methyl)-1H-1,2,3-triazol-4-yl)methyl)oxime (pH 6.4, 37°C)
Names used: aceE

Song, L.; Liu, D. Mutations in the three Arabidopsis genes that encode the E2 subunit of the mitochondrial pyruvate dehydrogenase complex differentially affect enzymatic activity and plant growth (2015), Plant Cell Rep., 34, 1919-1926 .
Organisms: Arabidopsis thaliana
Protein: LTA3 (Q0WQF7), At3g13930 (Q8RWN9) (Q0WQF7 i.e. dihydrolipoyllysine-residue acetyltransferase subunit 1 of pyruvate dehydrogenase complex, Q8RWN9 i.e. subunit 2 and Q5M729, i.e subunit 3, respectively, cf. EC 2.3.1.12)
Function: physiological function (knockdown of the expression of the subunit 1 of the E2 dihydrolipoyllysine-residue acetyltransferase gene to 17 % of that in the wild-type has only a slight effect on plant growth whereas knockout of subunit 2 leads to an embryo-lethal phenotype. The nearly null mutation of subunit 3 does not cause any developmental abnormality)
Localisation: mitochondrion
Names used: At1g54220 (gene name, component 3); At3g13930 (gene name, component 2); At3g52200 (gene name, component 1); Lta3

Thompson, P.; Reid, E.E.; Lyttle, C.R.; Dennis, D.T. Pyruvate dehydrogenase complex from higher plant mitochondria and proplastids kinetics (1977), Plant Physiol., 59, 849-853 .
Organisms: Pisum sativum, Ricinus communis
Substrates and products: substrate interaction kinetics for all substrates are consistent with a multisite ping-pong mechanism [Pisum sativum, Ricinus communis]; pyruvate + CoA + NAD+ -> acetyl-CoA + CO2 + NADH [Pisum sativum, Ricinus communis]
Inhibitors (-): acetyl-CoA (uncompetitive with respect to pyruvate, noncompetitive with respect to CoA and NAD+) [Pisum sativum, Ricinus communis]; NADH (competitive with respect to NAD+, noncompetitive with respect to CoA and pyruvate) [Pisum sativum, Ricinus communis]
KM: 0.004 mM for CoA (pH not specified in the publication, temperature not specified in the publication) [Pisum sativum]; 0.0046 mM for CoA (pH not specified in the publication, temperature not specified in the publication) [Ricinus communis]; 0.053 mM for pyruvate (pH not specified in the publication, temperature not specified in the publication) [Ricinus communis]; 0.072 mM for pyruvate (pH not specified in the publication, temperature not specified in the publication) [Pisum sativum]; 0.1 mM for NAD+ (pH not specified in the publication, temperature not specified in the publication) [Ricinus communis]; 0.238 mM for NAD+ (pH not specified in the publication, temperature not specified in the publication) [Pisum sativum]
Localisation: mitochondrion [Pisum sativum, Ricinus communis]

Miernyk, J.A.; Randall, D.D. Some kinetic and regulatory properties of the pea mitochondrial pyruvate dehydrogenase complex (1987), Plant Physiol., 83, 306-310 .
Organisms: Pisum sativum
Protein: P52904, P52902 (P52904 i.e. E1 component subunit beta, P52902 i.e. E1 component subunit alpha)
Substrates and products: 2-oxobutanoate + CoA + NAD+ -> propanoyl-CoA + CO2 + NADH; pyruvate is a better substrate than 2-oxobutanoate, other 2-oxo-acids are not substrates; pyruvate + CoA + NAD+ -> acetyl-CoA + CO2 + NADH
Metals and ions: Ca2+ (81% of the activity with Mg2+); Co2+ (4% of the activity with Mg2+); Mg2+ (divalent cation requirement is best satisfied by Mg2+); Mn2+ (89% of the activity with Mg2+); divalent cation requirement is best satisfied by Mg2+; Ni2+ (62% of the activity with Mg2+)
Inhibitors (-): acetyl-CoA; glyoxylate (inhibitory only in the absence of thiol reagents, competitive with respect to pyruvate); NADH
Ki: 0.0098 mM for acetyl-CoA (pH 7.6, 22°C); 0.0182 mM for NADH (pH 7.6, 22°C); 0.051 mM for glyoxylate (pH 7.6, 22°C)
KM: 0.0046 mM for CoA (pH 7.6, 22°C); 0.0567 mM for pyruvate (pH 7.6, 22°C); 0.1217 mM for NAD+ (pH 7.6, 22°C); 1.35 mM for 2-oxobutanoate (pH 7.6, 22°C)
Localisation: mitochondrion
pH optimum: 7.6 (overall reaction)
Temperature optimum: 40 °C